L-arginine biosynthesis in Staphylococcus aureus (strain Mu50 / ATCC 700699)

Class: Amino-acid biosynthesis

Regulator: Arginine repressor, gene argR (SAV1520), UniProt P63579
  Location: Cytoplasm
  Function: Regulates arginine biosynthesis genes.

Sub-pathway: L-ornithine and N-acetyl-L-glutamate from L-glutamate and N(2)-acetyl-L-ornithine (cyclic)
Step 1 of 1: Arginine biosynthesis bifunctional protein ArgJ, gene argJ (SAV0183), UniProt P63575, EC 2.3.1.35, 2.3.1.1
  N(2)-acetyl-L-ornithine + L-glutamate = N-acetyl-L-glutamate + L-ornithine [RHEA:15349]
  L-glutamate + acetyl-CoA = N-acetyl-L-glutamate + CoA + H(+) [RHEA:24292]
  Location: Cytoplasm
  Function: Catalyzes two activities which are involved in the cyclic version of arginine biosynthesis: the synthesis of N-acetylglutamate from glutamate and acetyl-CoA as the acetyl donor, and of ornithine by transacetylation between N(2)-acetylornithine and glutamate.
  Evidence for the pathway: by sequence model

Sub-pathway: N(2)-acetyl-L-ornithine from L-glutamate
Step 1 of 4: Arginine biosynthesis bifunctional protein ArgJ, gene argJ (SAV0183), UniProt P63575, EC 2.3.1.35, 2.3.1.1
  N(2)-acetyl-L-ornithine + L-glutamate = N-acetyl-L-glutamate + L-ornithine [RHEA:15349]
  L-glutamate + acetyl-CoA = N-acetyl-L-glutamate + CoA + H(+) [RHEA:24292]
  Location: Cytoplasm
  Function: Catalyzes two activities which are involved in the cyclic version of arginine biosynthesis: the synthesis of N-acetylglutamate from glutamate and acetyl-CoA as the acetyl donor, and of ornithine by transacetylation between N(2)-acetylornithine and glutamate.
  Evidence for the pathway: by sequence model
Step 2 of 4: Acetylglutamate kinase, gene argB (SAV0182), UniProt P63559, EC 2.7.2.8
  N-acetyl-L-glutamate + ATP = N-acetyl-L-glutamyl 5-phosphate + ADP [RHEA:14629]
  Location: Cytoplasm
  Function: Catalyzes the ATP-dependent phosphorylation of N-acetyl-L-glutamate.
  Evidence for the pathway: by sequence model
Step 3 of 4: N-acetyl-gamma-glutamyl-phosphate reductase, gene argC (SAV0184), UniProt P63564, EC 1.2.1.38
  N-acetyl-L-glutamate 5-semialdehyde + phosphate + NADP(+) = N-acetyl-L-glutamyl 5-phosphate + NADPH + H(+) [RHEA:21588]
  Location: Cytoplasm
  Evidence for the pathway: by sequence model

Sub-pathway: carbamoyl phosphate from bicarbonate
Step 1 of 1: Carbamoyl phosphate synthase small chain, gene carA (SAV1202), UniProt P63729, EC 6.3.5.5
  hydrogencarbonate + L-glutamine + 2 ATP + H2O = carbamoyl phosphate + L-glutamate + 2 ADP + phosphate + 2 H(+) [RHEA:18633]
  L-glutamine + H2O = L-glutamate + NH4(+) [RHEA:15889]
  Function: Small subunit of the glutamine-dependent carbamoyl phosphate synthetase (CPSase). CPSase catalyzes the formation of carbamoyl phosphate from the ammonia moiety of glutamine, carbonate, and phosphate donated by ATP, constituting the first step of 2 biosynthetic pathways, one leading to arginine and/or urea and the other to pyrimidine nucleotides. The small subunit (glutamine amidotransferase) binds and cleaves glutamine to supply the large subunit with the substrate ammonia.
  Evidence for the pathway: by sequence model
Step 1 of 1: Carbamoyl phosphate synthase large chain, gene carB (SAV1203), UniProt P63739, EC 6.3.4.16, 6.3.5.5
  hydrogencarbonate + L-glutamine + 2 ATP + H2O = carbamoyl phosphate + L-glutamate + 2 ADP + phosphate + 2 H(+) [RHEA:18633]
  hydrogencarbonate + NH4(+) + 2 ATP = carbamoyl phosphate + 2 ADP + phosphate + 2 H(+) [RHEA:18029]
  Cofactors: Mg(2+), Mn(2+)
  Evidence for the pathway: by sequence model

Sub-pathway: L-arginine from L-ornithine and carbamoyl phosphate
Step 1 of 3: Ornithine carbamoyltransferase, gene argF (SAV1169), UniProt P0A099, EC 2.1.3.3
  carbamoyl phosphate + L-ornithine = L-citrulline + phosphate + H(+) [RHEA:19513]
  Location: Cytoplasm
  Function: Reversibly catalyzes the transfer of the carbamoyl group from carbamoyl phosphate (CP) to the N(epsilon) atom of ornithine (ORN) to produce L-citrulline.
Step 2 of 3: Argininosuccinate synthase, gene argG (SAV0961), UniProt P63644, EC 6.3.4.5
  L-citrulline + L-aspartate + ATP = 2-(N(omega)-L-arginino)succinate + AMP + diphosphate + H(+) [RHEA:10932]
  Location: Cytoplasm
  Evidence for the pathway: by sequence model
Step 3 of 3: Argininosuccinate lyase, gene argH (SAV0960), UniProt P63582, EC 4.3.2.1
  2-(N(omega)-L-arginino)succinate = fumarate + L-arginine [RHEA:24020]
  Location: Cytoplasm
  Evidence for the pathway: by sequence model
